Automatic matches of the figure's words to Homo sapiens gene names (unchecked): SRC, STAT3, BCL2, E2F1, EGF, EGFR

Caption: α9‐nAChR signal transduction pathways in breast cancer cells. Various signaling pathways are activated by α9 nAChR in different breast cancer cell lines, contributing to cancer progression. These pathways include activation of the EGFR/ERK1/2 pathway, leading to cell cycle progression via Src, and Akt‐mediated up‐regulation of Bcl‐2 to enhance cell survival. Furthermore, α9‐nAChR activation triggers MAP kinase p38 pathways, involving PKC‐mediated NF‐kB activation, and promotes STAT3 phosphorylation, facilitating its nuclear translocation and increasing transcription of the anti‐apoptotic lectin Gal‐3 gene. Created with BioRender.com
Paper: Nicotinic Acetylcholine Receptor Pathways in Cancer: From Psychiatric Clues to Therapeutic Opportunities. Mohammad Hossein Azadi, et al. Cancer Rep (Hoboken). 2025 Nov;8(11). PMC12616886, F3
Pathway figure: A9‐nAChR signal transduction pathways in breast cancer cells
